2-amino-1-methyl-6-phenolimidazo(4,5-b)pyridine-DNA adduct
Homo sapiens, Comparative Toxicogenomics Database, MeSH C502239

2-amino-1-methyl-6-phenolimidazo(4,5-b)pyridine-DNA adduct affects the activity of protein:
- POLH, POLK (PMID 19628463)

Interactions in context:
- [GSTP1 protein co-treated with Glutathione] inhibits the reaction [[Adenosine Triphosphate results in increased metabolism of 2-hydroxyamino-1-methyl-6-phenylimidazo(4,5-b)pyridine] which results in increased abundance of 2-amino-1-methyl-6-phenolimidazo(4,5-b)pyridine-DNA adduct] (PMID 11196146)
- GSTP1 protein results in decreased abundance of 2-amino-1-methyl-6-phenolimidazo(4,5-b)pyridine-DNA adduct (PMID 11196146)
- [2-amino-1-methyl-6-phenylimidazo(4,5-b)pyridine results in increased abundance of 2-amino-1-methyl-6-phenolimidazo(4,5-b)pyridine-DNA adduct] which results in increased mutagenesis of HPRT1 gene (PMID 7728948)
- [Mefenamic Acid results in decreased activity of SULT1A1 protein] which results in decreased abundance of 2-amino-1-methyl-6-phenolimidazo(4,5-b)pyridine-DNA adduct (PMID 29596660)
- [SULT1A1 protein results in increased metabolism of 2-amino-1-methyl-6-phenylimidazo(4,5-b)pyridine] which results in increased abundance of 2-amino-1-methyl-6-phenolimidazo(4,5-b)pyridine-DNA adduct (PMID 26940682)
- [SULT1A2 protein results in increased metabolism of 2-amino-1-methyl-6-phenylimidazo(4,5-b)pyridine] which results in increased abundance of 2-amino-1-methyl-6-phenolimidazo(4,5-b)pyridine-DNA adduct (PMID 26940682)
